Kcnh1: innate immunity interactions
Curated in InnateDB. Organism: Mus musculus.

- Zfp322a interacts with Kcnh1 (physical association; Kcnh1 dna). chromatin immunoprecipitation array, embryonic stem cell line, PMID 24550733